UGCG: innate immunity interactions
Curated in InnateDB. Organism: Homo sapiens.

- STAT5B physically associates with UGCG gene (physical association; UGCG DNA). chromatin immunoprecipitation array, CD4-positive, alpha-beta T cell, peripheral blood, PMID 24497979